Dephosphorylated G2/mitotic-specific cyclin-1 (G2/mitotic-specific cyclin-1, CLB1, UniProt P24868)

Organism: Saccharomyces cerevisiae S288C

Function
B-type cyclin involved in cell cycle progression; activates Cdc28p to promote the transition from G2 to M phase; accumulates during G2 and M, then targeted via a destruction box motif for ubiquitin-mediated degradation by the proteasome; CLB1 has a paralog, CLB2, that arose from the whole genome duplication. - Yeast Genome

Regulation
M-phase inducer phosphatase activates (+) Dephosphorylated G2/mitotic-specific cyclin-1